Reaction: Hydroxylamine + Propyl glutarate <-> 1-Propanol + Glutarylhydroxamate (SABIO-RK)

Rattus norvegicus: omega-amidase (EC 3.5.1.3).
  - Propyl glutarate + Hydroxylamine => Glutarylhydroxamate + 1-Propanol; rate law Michaelis-Menten; pH 8, 30 °C; Km(Propyl glutarate) 0.018 M, concentration(Hydroxylamine) 0.02 M, Vmax 3.333e-06 mol s^-1 g^-1, concentration(unknown compound) 0.04 mg/ml